GPP1 (SGD:S000001315)
GO-CAM causal activity model. Organism: Saccharomyces cerevisiae S288C.

Annotated activities:
- GPP1 acts in glycerol biosynthetic process [mutant phenotype: PMID 11058591]
- GPP1 acts in response to osmotic stress [author statement supported by traceable reference: PMID 11676566]
- GPP1 has sn-glycerol 1-phosphatase activity [direct assay: PMID 8662716]
Other statements:
- GPP1 (located in cytoplasm) [high throughput direct assay: PMID 14562095]
- GPP1 (located in nucleus) [high throughput direct assay: PMID 14562095]